Curated chemical-gene interactions, Comparative Toxicogenomics Database
Organism: Poeciliopsis lucida

The compound results in increased expression of protein:
- CYP1A1 (PMID 11979591)

Interactions in context:
- the compound inhibits the reaction [Tetrachlorodibenzodioxin binds to AHR2 protein] (PMID 12223220)

Compound: benzo(b)fluoranthene (MeSH C006703)
